MNXR155089: CDP-diacylglycerol: myo-inositol 3-phosphatidyl transferase (16:0/16:1(9Z))

Reaction: CDP-1,2-diacyl-sn-glycerol(16:0/16:1(9Z)) (MNXM1092655) + myo-inositol (MNXM1105941) = Phosphatidylinositol(16:0/16:1(9Z)) (MNXM1093609) + CMP (MNXM1103302)
Not balanced or not checked.

The same reaction in each source database:
- BiGG CDIPT_PALM_HDE_c (CDP-diacylglycerol: myo-inositol 3-phosphatidyl transferase (16:0/16:1(9Z))): CMP C9H12N3O8P + H+ + Phosphatidylinositol(16:0/16:1(9Z)) = Myo-Inositol + CDP-1,2-diacyl-sn-glycerol(16:0/16:1(9Z))
